EC 3.2.1.55: non-reducing end alpha-L-arabinofuranosidase (BRENDA) (part 3 of 17)
Reaction: hydrolysis of terminal non-reducing alpha-L-arabinofuranoside residues in alpha-L-arabinosides

Protein in Acetivibrio thermocellus: studied in [Taylor 2006, Chlubnova 2010, Ahmed 2013a, Jia 2016]; Cthe_2548 (A3DIH0) [Goyal 2014]; Cthe_1271 (A3DEX4) (two isozymes) [Ahmed 2013b]; Cthe_1271 (A3DEX4) [Goyal 2016]
Natural substrates and products in Acetivibrio thermocellus: alpha-L-arabinofuranosyl-1,4-alpha-D-xylopyranoside + H2O -> L-arabinofuranose + D-xylopyranose [Chlubnova 2010]; the enzyme in combination with endoxylanase leads to complete breakdown of L-arabinosyl-substituted xylans [Goyal 2014]
Substrates and products in Acetivibrio thermocellus: alpha-1,3-arabinoxylobiose + H2O -> ? [Taylor 2006]; alpha-1,5-arabinotriose + H2O -> ? [Taylor 2006]; p-nitrophenyl-alpha-L-arabinofuranoside + H2O -> p-nitrophenol + alpha-L-arabinofuranose [Taylor 2006]; wheat arabinoxylan + H2O -> ? [Taylor 2006]; 4-nitrophenyl alpha-L-arabinofuranoside + H2O -> 4-nitrophenol + L-arabinofuranose (product: also synthesis of regioisomers of di- to pentaarabinofuranosides) [Chlubnova 2010]; the enzyme recognizes both the L-Araf motif and its D-Galf analogue. The arabinofuranosidase is also able to hydrolyze galactosyl derivatives and is efficient in catalyzing oligomerisations using 4-nitrophenyl furanosides as donors. Molecular dynamics and active site structure determination and analysis by NMR, substrate specificity, and product structures by mass spectrometry and NMR.overview [Chlubnova 2010]; insoluble wheat L-arabinoxylan + H2O -> ? [Ahmed 2013a]; oat spelt L-arabinoxylan + H2O -> ? (higher activity) [Ahmed 2013a]; rye L-arabinoxylan + H2O -> ? [Ahmed 2013a]; 4-nitrophenyl alpha-L-arabinofuranoside + H2O -> 4-nitrophenol + L-arabinofuranose [Ahmed 2013b]; 4-nitrophenyl-alpha-L-arabinopyranoside + H2O -> 4-nitrophenol + L-arabinopyranose [Ahmed 2013b]; beechwood xylan + H2O -> ? [Ahmed 2013b]; birchwood xylan + H2O -> ? [Ahmed 2013b]; insoluble wheat arabinoxylan + H2O -> ? [Ahmed 2013b]; good substrates are rye and wheat arabinoxylan and oat spelt xylan with release of L-arabinose. Lower activity with xylan from beechwood and birchwood, arabinogalactan, arabinan from sugar beet, carboxy methyl cellulose and carboxy ethylcellulose [Ahmed 2013b]; oat spelt xylan + H2O -> ? [Ahmed 2013b]; rye arabinoxylan + H2O -> ? [Ahmed 2013b]; soluble wheat arabinoxylan + H2O -> ? [Ahmed 2013b]; wheat arabinoxylan + H2O -> L-arabinose + ? [Jia 2016]; 4-nitrophenyl alpha-L-arabinofuranoside + H2O -> 4-nitrophenol + alpha-L-arabinofuranose [Goyal 2016]
Metals and ions in Acetivibrio thermocellus: Ca2+ (increases the thermal stability of the enzyme) [Ahmed 2013a]; Ca2+ (activates the enzyme 2.16fold at 8 mM, presence of Ca2+ ions imparts thermal stability) [Ahmed 2013b]; Mg2+ (activates the enzyme 2.1fold at 6 mM) [Ahmed 2013b]; Mn2+ (activates the enzyme 1.2fold at 4 mM) [Ahmed 2013b]; Ni2+ (activates the enzyme 1.2fold at 4 mM) [Ahmed 2013b]; Zn2+ (activates the enzyme 1.2fold at 2 mM) [Ahmed 2013b]
Inhibitors (-) in Acetivibrio thermocellus: Ag+ (80% inhibition at 20 mM) [Ahmed 2013b]; Al3+ (50% inhibition at 20 mM) [Ahmed 2013b]; Co2+ (75% inhibition at 20 mM) [Ahmed 2013b]; Cu2+ (70% inhibition at 10 mM) [Ahmed 2013b]; EDTA (95% inhibition at 20 mM) [Ahmed 2013b]; EGTA (95% inhibition at 20 mM) [Ahmed 2013b]; Fe3+ (50% inhibition at 20 mM) [Ahmed 2013b]; Hg2+ (80% inhibition at 20 mM) [Ahmed 2013b]
KM in Acetivibrio thermocellus: 0.0055 mM for wheat arabinoxylan [Taylor 2006]; 0.25 mM for p-nitrophenyl-alpha-L-arabinofuranoside [Taylor 2006]; 0.55 mM for alpha-1,5-arabinotriose [Taylor 2006]; 0.95 mM for alpha-1,3-arabinoxylobiose [Taylor 2006]; substrate binding kinetics of recombinant enzyme [Ahmed 2013a]; 0.04 mM for 4-nitrophenyl-alpha-L-arabinofuranoside (pH 5.7, 50°C, recombinant catalytic module CtGH43) [Ahmed 2013b]; 0.05 mM for 4-nitrophenyl-alpha-L-arabinofuranoside (pH 5.7, 50°C, recombinant full-length enzyme) [Ahmed 2013b]; 0.072 mM for soluble wheat arabinoxylan (pH 5.7, 50°C, recombinant full-length enzyme) [Ahmed 2013b]; 0.078 mM for soluble wheat arabinoxylan (pH 5.7, 50°C, recombinant catalytic module CtGH43) [Ahmed 2013b]; 0.08 mM for oat spelt xylan (pH 5.7, 50°C, recombinant catalytic module CtGH43) [Ahmed 2013b]; 0.08 mM for rye arabinoxylan (pH 5.7, 50°C, recombinant catalytic module CtGH43) [Ahmed 2013b]; 0.082 mM for rye arabinoxylan (pH 5.7, 50°C, recombinant full-length enzyme) [Ahmed 2013b]; 0.085 mM for oat spelt xylan (pH 5.7, 50°C, recombinant full-length enzyme) [Ahmed 2013b]; 0.09 mM for insoluble wheat arabinoxylan (pH 5.7, 50°C, recombinant full-length enzyme) [Ahmed 2013b]; 0.093 mM for 4-nitrophenyl-alpha-L-arabinopyranoside (pH 5.7, 50°C, recombinant full-length enzyme) [Ahmed 2013b]; 0.097 mM for 4-nitrophenyl-alpha-L-arabinopyranoside (pH 5.7, 50°C, recombinant catalytic module CtGH43) [Ahmed 2013b]; 0.1 mM for insoluble wheat arabinoxylan (pH 5.7, 50°C, recombinant catalytic module CtGH43) [Ahmed 2013b]; 0.7 mM for beechwood xylan (pH 5.7, 50°C, recombinant full-length enzyme) [Ahmed 2013b]; 0.8 mM for beechwood xylan (pH 5.7, 50°C, recombinant catalytic module CtGH43) [Ahmed 2013b]; 0.9 mM for birchwood xylan (pH 5.7, 50°C, recombinant catalytic module CtGH43) [Ahmed 2013b]; 0.95 mM for birchwood xylan (pH 5.7, 50°C, recombinant full-length enzyme) [Ahmed 2013b]
kcat in Acetivibrio thermocellus: 0.07 s-1 for wheat arabinoxylan [Taylor 2006]; 4.6 s-1 for alpha-1,5-arabinotriose [Taylor 2006]; 8.6 s-1 for alpha-1,3-arabinoxylobiose [Taylor 2006]; 103 s-1 for p-nitrophenyl-alpha-L-arabinofuranoside (pH 7.0, 37°C) [Taylor 2006]; 0.43 s-1 for beechwood xylan (pH 5.7, 50°C, recombinant catalytic module CtGH43) [Ahmed 2013b]; 0.45 s-1 for birchwood xylan (pH 5.7, 50°C, recombinant full-length enzyme) [Ahmed 2013b]; 0.47 s-1 for beechwood xylan (pH 5.7, 50°C, recombinant full-length enzyme) [Ahmed 2013b]; 0.48 s-1 for birchwood xylan (pH 5.7, 50°C, recombinant catalytic module CtGH43) [Ahmed 2013b]; 1.02 s-1 for insoluble wheat arabinoxylan (pH 5.7, 50°C, recombinant catalytic module CtGH43) [Ahmed 2013b]; 1.05 s-1 for insoluble wheat arabinoxylan (pH 5.7, 50°C, recombinant full-length enzyme) [Ahmed 2013b]; 1.08 s-1 for oat spelt xylan (pH 5.7, 50°C, recombinant full-length enzyme) [Ahmed 2013b]; 1.12 s-1 for oat spelt xylan (pH 5.7, 50°C, recombinant catalytic module CtGH43) [Ahmed 2013b]; 3.2 s-1 for soluble wheat arabinoxylan (pH 5.7, 50°C, recombinant full-length enzyme) [Ahmed 2013b]; 3.48 s-1 for soluble wheat arabinoxylan (pH 5.7, 50°C, recombinant catalytic module CtGH43) [Ahmed 2013b]; 3.5 s-1 for 4-nitrophenyl-alpha-L-arabinopyranoside (pH 5.7, 50°C, recombinant full-length enzyme) [Ahmed 2013b]; 3.53 s-1 for 4-nitrophenyl-alpha-L-arabinopyranoside (pH 5.7, 50°C, recombinant catalytic module CtGH43) [Ahmed 2013b]; 4.7 s-1 for rye arabinoxylan (pH 5.7, 50°C, recombinant full-length enzyme) [Ahmed 2013b]; 4.72 s-1 for 4-nitrophenyl-alpha-L-arabinofuranoside (pH 5.7, 50°C, recombinant full-length enzyme) [Ahmed 2013b]; 4.78 s-1 for 4-nitrophenyl-alpha-L-arabinofuranoside (pH 5.7, 50°C, recombinant catalytic module CtGH43) [Ahmed 2013b]; 4.97 s-1 for rye arabinoxylan (pH 5.7, 50°C, recombinant catalytic module CtGH43) [Ahmed 2013b]
Specific activity in Acetivibrio thermocellus: 1.1 µmol/min/mg (recombinant full-length enzyme, pH 5.7, 50°C, substrate insoluble wheat arabinoxylan) [Ahmed 2013b]; 1.2 µmol/min/mg (recombinant catalytic module CtGH43, pH 5.7, 50°C, substrate insoluble wheat arabinoxylan) [Ahmed 2013b]; 1.7 µmol/min/mg (recombinant full-length enzyme, pH 5.7, 50°C, substrate oat spelt xylan) [Ahmed 2013b]; 1.8 µmol/min/mg (recombinant catalytic module CtGH43, pH 5.7, 50°C, substrate oat spelt xylan) [Ahmed 2013b]; 2.5 µmol/min/mg (recombinant full-length enzyme, pH 5.7, 50°C, substrate soluble wheat arabinoxylan) [Ahmed 2013b]; 2.7 µmol/min/mg (recombinant catalytic module CtGH43, pH 5.7, 50°C, substrate soluble wheat arabinoxylan) [Ahmed 2013b]; 4.7 µmol/min/mg (recombinant full-length enzyme, pH 5.7, 50°C, substrate rye arabinoxylan) [Ahmed 2013b]; 5 µmol/min/mg (recombinant catalytic module CtGH43, pH 5.7, 50°C, substrate rye arabinoxylan) [Ahmed 2013b]
Function in Acetivibrio thermocellus: evolution (the enzyme belongs to the glycosyl hydrolase family 43, GH43) [Goyal 2014]; evolution (the enzyme belongs to glycosyl hydrolase family 43, GH43) [Ahmed 2013a]; evolution (the enzyme belongs to the family 43 glycoside hydrolase, GH43) [Ahmed 2013b]; the enzyme displays an N-terminal catalytic module CtGH43 followed by two carbohydrate binding modules CtCBM6A and CtCBM6B towards the C-terminus, CtCBM6A and CtCBM6B do not have any effect on the enzyme activity [Ahmed 2013b]
Subunits in Acetivibrio thermocellus: hexamer (anion exchange chromatography) [Taylor 2006]; x * 35860, recombinant His6-tagged truncated enzyme, SDS-PAGE [Goyal 2014]; x * 15000, recombinant His-tagged enzyme, SDS-PAGE, x * 14740, about, sequence calculation [Ahmed 2013a]; x * 63000, recombinant full-length enzyme, SDS-PAGE, x * 34000, recombinant catalytic module CtGH43 , SDS-PAGE [Ahmed 2013b]; the enzyme displays an N-terminal catalytic module CtGH43 followed by two carbohydrate binding modules CtCBM6A and CtCBM6B towards the C-terminus. Circular dichroism analysis of catalytic domain CtGH43 shows 48% beta-sheets, 49% random coils but only 3% alpha-helices [Ahmed 2013b]; x * 36000, SDS-PAGE [Goyal 2016]; x * 35860, calculated from amino acid sequence [Goyal 2016]
Molecular weight in Acetivibrio thermocellus: 35860 Da (x * 35860, recombinant His6-tagged truncated enzyme, SDS-PAGE) [Goyal 2014]; 14740 Da (x * 15000, recombinant His-tagged enzyme, SDS-PAGE, x * 14740, about, sequence calculation) [Ahmed 2013a]; 15000 Da (x * 15000, recombinant His-tagged enzyme, SDS-PAGE, x * 14740, about, sequence calculation) [Ahmed 2013a]; 34000 Da (x * 63000, recombinant full-length enzyme, SDS-PAGE, x * 34000, recombinant catalytic module CtGH43 , SDS-PAGE) [Ahmed 2013b]; 63000 Da (x * 63000, recombinant full-length enzyme, SDS-PAGE, x * 34000, recombinant catalytic module CtGH43 , SDS-PAGE) [Ahmed 2013b]
pH optimum in Acetivibrio thermocellus: 7-8 [Chlubnova 2010]; 5.4 (recombinant catalytic module CtGH43) [Ahmed 2013b]; 5.7 (recombinant full-length enzyme) [Ahmed 2013b]
Temperature optimum in Acetivibrio thermocellus: 82 °C (with 1 mM p-nitrophenyl-alpha-L-arabinofuranoside as substrate) [Taylor 2006]; 82 °C [Chlubnova 2010]; 50 °C [Ahmed 2013b]
Thermal stability in Acetivibrio thermocellus: 53-59 °C (Ca2+ increases the melting temperature of the enzyme from 53°C to 59°C) [Ahmed 2013a]
Crystal structure in Acetivibrio thermocellus: hanging-drop vapor diffusion [Taylor 2006]; purified recombinant His6-tagged truncated enzyme, sitting drop vapour diffusion method, mixing of 120 mg/ml protein in 50 mM HEPES, pH 7.5, 200 mM NaCl, and 5 mM CaCl2 with precipitant solution containing 0.1 M sodium acetate pH 4.5, 2 M ammonium sulfate and (b) 0.1 M Tris, pH 8.5, 20% PEG 2000 monomethyl ether, 0.2 M trimethyl N-oxide for brick shaped crystals or containing 0.1 M Tris, pH 8.5, 20% PEG 2000 monomethyl ether, 0.2 M trimethyl N-oxide for monoclinic crystals, X-ray diffraction structure determination and analysis at resolution of 1.65 A for the cubic form and 1.1 A for the monoclinic form, molecular replacement method [Goyal 2014]; vapor diffusion method, using either 0.1 M sodium acetate pH 4.5, 2 M ammonium sulfate or 0.1 M Tris pH 8.5, 20% (w/v) PEG 2000 monomethyl ether, 0.2 M trimethylamine N-oxide [Goyal 2016]
Cloning in Acetivibrio thermocellus: expressed in Escherichia coli BL21 DE3 cells [Taylor 2006]; truncated 903 bp gene encoding the N-terminus of CtGH43 is part of a full-length family 43 glycoside hydrolase Ct43Araf which also contains two tandem family 6 carbohydrate-binding modules, CtCBM6A (405 bp) and CtCBM6B (402 bp), at the C-terminus, recombinant expression of the His6-tagged truncated enzyme in Escherichia coli strain BL21(DE3) pLysS [Goyal 2014]; overexpression of His-tagged enzyme in Escherichia coli strain BL21(DE3) [Ahmed 2013a]; functional recombinant expression of full-length enzyme and isolated catalytic module CtGH43 in Escherichia coli strain BL21(DE3) pLysS [Ahmed 2013b]; expression in Escherichia coli [Jia 2016]; expressed in Escherichia coli BL21(DE3) pLysS cells [Goyal 2016]
Purification in Acetivibrio thermocellus: gel filtration [Taylor 2006]; recombinant His6-tagged truncated enzyme from Escherichia coli strain BL21(DE3) pLysS by nickel affinity chromatography and gel filtration [Goyal 2014]; recombinant His-tagged enzyme from Escherichia coli strain BL21(DE3) by immobilized metal affinity chromatography [Ahmed 2013a]; immobilized metal affinity column chromatography, and Superdex 75 gel filtration [Goyal 2016]
Application in Acetivibrio thermocellus: synthesis (the enzyme might be useful for enzymatic synthesis of galactosylfuranoside-containing pharmacophores to be used in mammals) [Chlubnova 2010]; degradation (hydrolysis of insoluble wheat arabinoxylan using different endoxylanases in combination with arabinofuranosidase Araf51A. The optimized combination is endoxylanases XynZ/Xyn11A/Araf51A with a loading ratio of 2:2:1, and the value of degree of synergy increases with the increase of Araf51A proportion in the enzyme mixture. Both free and enzymes immobilized on commercial magnetic nanoparticles show a similar conversion to reducing sugars after hydrolysis for 48 h. After 10 cycles, approximately 20% of the initial enzymatic activity of both the individual or mixture of immobilized enzymes is retained, with 5.5fold increase in the production of sugars. A sustainable synergism between immobilized arabinofuranosidase and immobilized endoxylanases in the hydrolysis of arabinoxylan is observed) [Jia 2016]
Names used in Acetivibrio thermocellus: alpha-L-arabinofuranosidase [Taylor 2006, Goyal 2014, Ahmed 2013a]; Araf51A [Taylor 2006, Jia 2016]; arabinofuranosyl hydrolase [Chlubnova 2010]; Araf 51 [Chlubnova 2010]; alpha-L-Araf [Goyal 2014]; CtGH43 [Goyal 2014]; Ct43Araf [Ahmed 2013a, Ahmed 2013b]; CtCBM6B [Ahmed 2013a]; Abf43A [Goyal 2016]; arabinofuranosidase 43A [Goyal 2016]

Protein in Bacillus subtilis: studied in [Van der Veen 1991, Uesaka 1978, Komae 1982, Greve 1984, Lee 1987, Hespell 1992, Manin 1994, Schyns 1994, Luonteri 1995, Le Clinche 1997, Christakopoulos 2000, Matsuo 2000, Lee 2001, Shallom 2002a, Vandermarliere 2007]; F-11 [Whitaker 1984, Tajana 1992]; F-11; strain 3-6 [Kaneko 1994]; strain 3-6 [Debeche 2000]; xynD (Q45071) (subsp. subtilis ATCC 6051) [Bourgois 2007]; xynD (Q45071) [Vandermarliere 2009]; abfA (P94531), abf2 (P94552) [Inacio 2008]; abfA (P94531) (gene BSU28720) [Hoffmam 2013]
Natural substrates and products in Bacillus subtilis: beet arabinan + H2O -> L-arabinose + ? [Van der Veen 1991, Komae 1982, Hespell 1992]; beet arabinan + H2O => L-arabinose + ? [Uesaka 1978, Whitaker 1984, Lee 1987, Manin 1994, Luonteri 1995, Christakopoulos 2000, Lee 2001]
Substrates and products in Bacillus subtilis: phenyl alpha-L-arabinofuranoside + H2O => L-arabinose + phenol [Van der Veen 1991, Uesaka 1978, Greve 1984, Whitaker 1984, Lee 1987, Hespell 1992, Tajana 1992, Manin 1994, Schyns 1994, Kaneko 1994, Luonteri 1995, Le Clinche 1997, Debeche 2000, Christakopoulos 2000, Matsuo 2000, Lee 2001, Shallom 2002a]; L-arabinan + H2O -> (1,5-alpha-L-arabinose)25 + ? [Komae 1982, Manin 1994, Luonteri 1995, Christakopoulos 2000, Matsuo 2000, Lee 2001]; p-nitrophenyl-alpha-L-arabinofuranoside + H2O -> p-nitrophenol + L-arabinose [Komae 1982, Greve 1984, Lee 1987, Hespell 1992, Tajana 1992, Manin 1994, Schyns 1994, Luonteri 1995, Debeche 2000, Christakopoulos 2000, Matsuo 2000, Lee 2001, Shallom 2002a]; L-arabinan + H2O => (1,5-alpha-L-arabinose)25 + ? [Whitaker 1984, Lee 1987, Kaneko 1994]; arabinofuranosidase I does not hydrolyze L-arabinan, arabinofuranosidase II has no activity on polygalacturonic acid, carboxymethylcellulose, larch galactan, citrus pectic galactan or the synthetic substrates p-nitrophenyl derivatives of alpha- and beta-D-xylopyranosides, alpha- and beta-D-glucopyranosides, beta-D-fucopyranoside and beta-D-galactopyranoside [Whitaker 1984]; p-nitrophenyl-alpha-L-arabinofuranoside + H2O -> p-nitrophenol + L-arabinose (arabinofuranosidase I) [Whitaker 1984]; O-beta-D-xylopyranosyl-(1-2)-O-alpha-L-arabinofuranosyl-(1-3)-O-beta-D-xylopyranosyl-(1-4)-O-beta-D-xylopyranosyl-(1-4)-D-xylopyranose, arabinoxylan, gum arabic and arabinogalactan are no substrates [Kaneko 1994]; O-alpha-L-arabinofuranosyl-(1-3-)-O-beta-D-xylopyranosyl-(1-4)-D-xylopyranose + H2O -> L-arabinose + O-beta-D-xylopyranosyl-(1-4)-D-xylopyranose [Kaneko 1994]; O-beta-D-xylopyranosyl-(1-4)-[O-alpha-L-arabinofuranosyl-(1-3)]-O-beta-D-xylopyranosyl-(1-4)-D-xylopyranose + H2O -> L-arabinose + O-beta-D-xylopyranosyl-(1-4)-O-beta-D-xylopyranosyl-(1-4)-D-xylopyranose [Kaneko 1994]; arabinoxylan polymer + H2O -> alpha-L-arabinose + ? [Bourgois 2007]; arabinoxylo-oligosaccharide + H2O -> alpha-L-arabinose + ? [Bourgois 2007]; XynD specifically releases arabinofuranosyl groups from mono-substituted C-(O)-2 and C-(O)-3 xylopyranosyl residues on the xylan backbone. XynD does not display endoxylanase, xylosidase or arabinanase activity and is inactive on arabinan [Bourgois 2007]; p-nitrophenyl-alpha-L-arabinofuranoside + H2O -> p-nitrophenol + L-arabinofuranose [Bourgois 2007, Inacio 2008]; BsAXH-m2,3 cleaves arabinose units from O-2- or O-3-mono-substituted xylose residues [Vandermarliere 2009]
Substrates and products in Bacillus subtilis: 1,5-alpha-L-arabinobiose + H2O -> ? [Inacio 2008]; 1,5-alpha-L-arabinotriose + H2O -> ? [Inacio 2008]; alpha-1,5-L-arabinotriose + H2O -> ? [Inacio 2008]; linear alpha-1,5-L-arabinan + H2O -> ? [Inacio 2008]; Abf2 is most active on (1-2) and (1-3) linkages of branched arabinan and arabinoxylan [Inacio 2008]; AbfA acts preferentially on (1-5) linkages of linear alpha-1,5-L-arabinan and alpha-1,5-linked arabino-oligomers, and is much less effective on branched sugar beet arabinan and arabinoxylan and arabinogalactan [Inacio 2008]; sugar beet arabinan (branched) + H2O -> ? [Inacio 2008]; wheat arabinoxylan + H2O -> ? [Inacio 2008]; the enzyme preferentially cleaves debranched or linear arabinan and is an exo-acting enzyme producing arabinose from arabinoheptaose [Hoffmam 2013]
Metals and ions in Bacillus subtilis: the addition of the chelating agent EDTA does not affect the activity of AbfA, suggesting that no metals are needed for the enzymic reaction [Inacio 2008]; the addition of the chelating agent EDTA does not affect the activity of either Abf2, suggesting that no metals are needed for the enzymic reaction [Inacio 2008]
KM in Bacillus subtilis: 0.36 mM for linear alpha-1,5-L-arabinan [Inacio 2008]; 0.42 mM for p-nitrophenyl-alpha-L-arabinofuranoside [Inacio 2008]; 0.49 mM for p-nitrophenyl-alpha-L-arabinofuranoside [Inacio 2008]; 0.78 mM for 1,5-alpha-L-arabinobiose [Inacio 2008]; 1.1 mM for 1,5-alpha-L-arabinotriose [Inacio 2008]; 2.5 mM for alpha-1,5-L-arabinotriose [Inacio 2008]
kcat in Bacillus subtilis: 0.75 s-1 for 1,5-alpha-L-arabinotriose [Inacio 2008]; 12 s-1 for linear alpha-1,5-L-arabinan [Inacio 2008]; 32 s-1 for 1,5-alpha-L-arabinobiose [Inacio 2008]; 88 s-1 for 1,5-alpha-L-arabinotriose [Inacio 2008]; 295 s-1 for p-nitrophenyl-alpha-L-arabinofuranoside [Inacio 2008]; 306 s-1 for p-nitrophenyl-alpha-L-arabinofuranoside [Inacio 2008]
Specific activity in Bacillus subtilis: 48.8 µmol/min/mg [Tajana 1992]; 320 µmol/min/mg [Kaneko 1994]
Function in Bacillus subtilis: evolution (the enzyme belongs to the glycoside hydrolase 51 family, GH51. Important contribution of the quaternary arrangement in the stabilization of the beta-sandwich accessory domain and other regions involved in the formation of the catalytic interface of hexameric Abfases belonging to GH51 family) [Hoffmam 2013]; structure-function analysis, molecular modeling and molecular dynamic simulations, overview [Hoffmam 2013]
Localisation in Bacillus subtilis: cytoplasm [Inacio 2008]
Subunits in Bacillus subtilis: monomer [Lee 1987, Vandermarliere 2009]; monomer (1 * 65000) [Hespell 1992]; dimer (2 * 58000, SDS-PAGE) [Inacio 2008]; oligomer (higher than the tetramer, subunit mass 58000) [Inacio 2008]; oligomer (two oligomeric forms are observed, the dimer (116 kDa) and an oligomer with a higher-order structure than the tetramer, subunit mass 58000) [Inacio 2008]; hexamer (6 * 59500, recombinant enzyme, SDS-PAGE) [Hoffmam 2013]; the enzyme has a canonical circular dichroism spectrum of alpha/beta proteins and exhibits a hexameric quaternary structure in solution, mechanisms associated with the unfolding process by molecular dynamics simulations, important contribution of the quaternary arrangement in the stabilization of the beta-sandwich accessory domain and other regions involved in the formation of the catalytic interface of hexameric Abfases belonging to GH51 family [Hoffmam 2013]
Molecular weight in Bacillus subtilis: 65000 Da [Whitaker 1984, Lee 1987, Hespell 1992, Christakopoulos 2000, Lee 2001]; 61000 Da [Kaneko 1994, Luonteri 1995]; 52200 Da (MALDI-TOF-MS) [Bourgois 2007]; 58000 Da (2 * 58000, SDS-PAGE) [Inacio 2008]; 112000 Da (Abf2 is present in two oligomeric states, a predominant form with an estimated molecular mass of 112 kDa that could correspond to the dimer and an additional oligomeric form of about 276 kDa) [Inacio 2008]; 116000 Da (gradient native PAGE, two oligomeric forms are observed, the dimer (116 kDa) and an oligomer with a higher-order structure than the tetramer) [Inacio 2008]; 276000 Da (Abf2 is present in two oligomeric states, a predominant form with an estimated molecular mass of 112 kDa that could correspond to the dimer and an additional oligomeric form of about 276 kDa) [Inacio 2008]; 296000 Da (gradient native PAGE, two oligomeric forms are observed, the dimer (116 kDa) and an oligomer with a higher-order structure than the tetramer) [Inacio 2008]; 59500 Da (6 * 59500, recombinant enzyme, SDS-PAGE) [Hoffmam 2013]; 356000 Da (recombinant enzyme, native PAGE) [Hoffmam 2013]
pH optimum in Bacillus subtilis: 6.5 [Komae 1982, Whitaker 1984, Lee 1987, Hespell 1992]; 7 [Kaneko 1994, Matsuo 2000]; 5.6 (substrate: p-nitrophenyl-alpha-L-arabinofuranoside) [Bourgois 2007]; 8 [Inacio 2008]
pH range in Bacillus subtilis: 5-6 (pH 5.0: about 20% of maximal activity, pH 6.0: about 80% of maximal activity) [Bourgois 2007]; 3-9 [Inacio 2008]
Temperature optimum in Bacillus subtilis: 60 °C [Manin 1994, Kaneko 1994, Le Clinche 1997, Christakopoulos 2000, Inacio 2008]; 45 °C (substrate: p-nitrophenyl-alpha-L-arabinofuranoside) [Bourgois 2007]; 50 °C [Inacio 2008]; 35-50 °C (broad optimum) [Hoffmam 2013]
Temperature range in Bacillus subtilis: 30-50 °C (30°C: about 60% of maximal activity, 50°C: about 60% of maximal activity) [Bourgois 2007]; 30-80 °C [Inacio 2008]
pI in Bacillus subtilis: isoelectric focusing revealed a pI to be at least 9.3 [Bourgois 2007]
pH stability in Bacillus subtilis: 7-10 (enzyme becomes inactive rapidly above pH 10 and slowly below pH 7) [Kaneko 1994]
Thermal stability in Bacillus subtilis: 4-45 °C (40 min, stable) [Bourgois 2007]; 60 °C (40 min, complete and irreversible inactivation) [Bourgois 2007]; 55 °C (AbfA has a half-life of about 17.6 min at 55°C) [Inacio 2008]; 70 °C (Abf2 has a half-life of about 9.34 min at 70°C) [Inacio 2008]; 53.5 °C (melting temperature of the enzyme) [Hoffmam 2013]
Crystal structure in Bacillus subtilis: hanging-drop vapour-diffusion method. Purified recombinant AXH crystallizes in the orthorhombic space group P2(1)2(1)2(1), with unit-cell parameters a = 68.7, b = 73.7, c = 106.5 A. X-ray diffraction data are collected to a resolution of 1.55 A [Vandermarliere 2007]; AXH, 4.0 M Na formate, 30% sucrose, pH 5.0, X-ray diffraction structure determination and analysis at 2.0 A resolution, AXH xylotriose, 4.0 M Na formate, 1.0 M lithium chloride, pH 5.0, X-ray diffraction structure determination and analysis at 1.55 A resolution, AXH xylotetraose, X-ray diffraction structure determination and analysis at 2.05 A resolution, AXH AXOS-4-0.5, X-ray diffraction structure determination and analysis at 1.8 A resolution, AXH cellotetraose, X-ray diffraction structure determination and analysis at 1.8 A resolution, vapor diffusion, hanging drop, temperature 277K, space group P 21 21 21 [Vandermarliere 2009]
Cloning in Bacillus subtilis: xynD is isolated from genomic DNA of Bacillus subtilis subsp. subtilis ATCC 6051 and cloned for cytoplasmatic expression in Escherichia coli [Bourgois 2007]; expression in Escherichia coli [Vandermarliere 2009]; overexpression in Escherichia coli BL21(DE3) [Inacio 2008]; gene BSU28720, DNA and amino acid sequence determination and analysis, overexpression in Escherichia coli strain BL21(DE3) [Hoffmam 2013]
Purification in Bacillus subtilis: recombinant enzyme [Bourgois 2007]; Ni-NTA agarose affinity chromatography [Inacio 2008]
Application in Bacillus subtilis: nutrition (food industry, preparation of wines and fruit juices) [Whitaker 1984]; paper production (enzyme becomes very important in the effective use of hemicellulose) [Kaneko 1994]; nutrition [Luonteri 1995, Shallom 2002a]; paper production [Luonteri 1995, Shallom 2002a]
Names used in Bacillus subtilis: arabinoxylan arabinofuranohydrolase [Vandermarliere 2007, Vandermarliere 2009]; AXH [Vandermarliere 2007, Vandermarliere 2009]; XynD [Bourgois 2007]; alpha-L-arabinofuranosidase [Vandermarliere 2009, Inacio 2008, Hoffmam 2013]; BsAXH-m2,3 [Vandermarliere 2009]; Abf2 [Inacio 2008]; AbfA [Inacio 2008, Hoffmam 2013]; AFS [Inacio 2008]; alpha-L-arabinofuranoside arabinofuranohydrolase [Inacio 2008]; alpha-L-Abfase [Hoffmam 2013]

References:
[Van der Veen 1991] Van der Veen, P.; Flipphi, M.J.A.; Voragen, A.G.J.; Visser, J. Induction, purification and characterisation of arabinases produced by Aspergillus niger (1991), Arch. Microbiol., 157, 23-28.
[Uesaka 1978] Uesaka, E.; Sato, M.; Raiju, M.; Kaji, A. alpha-L-Arabinofuranosidase from Rhodotorula flava (1978), J. Bacteriol., 133, 1073-1077.
[Komae 1982] Komae, K.; Kaji, A.; Sato, M. An alpha-L-arabinofuranosidase from Streptomyces purpurascens IFO 3389 (1982), Agric. Biol. Chem., 46, 1899-1905.
[Greve 1984] Greve, L.C.; Labavitch, J.M.; Hungate, R.E. alpha-L-Arabinofuranosidase from Ruminococcus albus 8: purification and possible role in hydrolysis of alfalfa cell wall (1984), Appl. Environ. Microbiol., 47, 1135-1140.
[Whitaker 1984] Whitaker, J.R. Pectic substances, pectic enzymes and haze formation in fruit juices (1984), Enzyme Microb. Technol., 6, 341-349.
[Lee 1987] Lee, S.F.; Forsberg, C.W. Purification and characterization of an alpha-L-arabinofuranosidase from Clostridium acetobutylicum ATCC 824 (1987), Can. J. Microbiol., 33, 1011-1016.
[Hespell 1992] Hespell, R.B.; O'Bryan, P. Purification and characterization of an alpha-L-arabinofuranosidase from Butyrivibrio fibrisolvens GS113 (1992), Appl. Environ. Microbiol., 58, 1082-1088.
[Tajana 1992] Tajana, E.; Fiechter, A.; Zimmermann, W. Purification and characterization of two alpha-L-arabinofuranosidases from Streptomyces diastaticus (1992), Appl. Environ. Microbiol., 58, 1447-1450.
[Manin 1994] Manin, C.; Shareek, F.; Morosoli, R.; Klueppel, D. Purification and characterization of an alpha-L-arabinofuranosidase from Streptomyces lividans 66 and DNA sequence of the gene (abfA) (1994), Biochem. J., 302, 443-449.
[Schyns 1994] Schyns, P.J.Y.M.J.; de Frankrijker, J.; Zehnder, A.J.B.; Stams, A.J.M. Production, purification and characterization of an alpha-L-arabinofuranosidase from Bacteroides xylanolyticus X5-1 (1994), Appl. Microbiol. Biotechnol., 42, 548-554.
[Kaneko 1994] Kaneko, S.; Sano, M.; Kusakabe, I. Purification and some properties of alpha-L-arabinofuranosidase from Bacillus subtilis 3-6 (1994), Appl. Environ. Microbiol., 60, 3425-3428.
[Luonteri 1995] Luonteri, E.; Siika-aho, M.; Tenkanen, M.; Viikari, L. Purification and characterization of three alpha-arabinosidases from Aspergillus terreus (1995), J. Biotechnol., 38, 279-291.
[Le Clinche 1997] Le Clinche, F.; Pinaga, F.; Ramon, D.; Valles, S. alpha-L-arabinofuranosidases from Aspergillus terreus with potential application in enology: Induction, purification, and characterization (1997), J. Agric. Food Chem., 45, 2379-2383.
[Debeche 2000] Debeche, T.; Cummings, N.; Connerton, I.; Debeire, P.; O'Donohue, M.J. Genetic and biochemical characterization of a highly thermostable alpha-L-arabinofuranosidase from Thermobacillus xylanilyticus (2000), Appl. Environ. Microbiol., 66, 1734-1736.
[Christakopoulos 2000] Christakopoulos, P.; Katapodis, P.; Hatzinikolaou, D.G.; Kekos, D.; Macris, B.J. Purification and characterization of an extracellular alpha-L-arabinofuranosidase from Fusarium oxysporum (2000), Appl. Biochem. Biotechnol., 87, 127-133.
[Matsuo 2000] Matsuo, N.; Kaneko, S.; Kuno, A.; Kobayashi, H.; Kusakabe, I. Purification, characterization and gene cloning of two alpha-L-arabinofuranosidases from Streptomyces chartreusis GS901 (2000), Biochem. J., 346, 9-15.
[Lee 2001] Lee, R.C.; Burton, R.A.; Hrmova, M.; Fincher, G.B. Barley arabinoxylan arabinofuranohydrolases: Purification, characterization and determination of primary structures from cDNA clones (2001), Biochem. J., 356, 181-189.
[Shallom 2002a] Shallom, D.; Belakhov, V.; Solomon, D.; Gilead-Gropper, S.; Baasov, T.; Shoham, G.; Shoham, Y. The identification of the acid-base catalyst of alpha-arabinofuranosidase from Geobacillus stearothermophilus T-6, a family 51 glycoside hydrolase (2002), FEBS Lett., 514, 163-167.
[Taylor 2006] Taylor, E.J.; Smith, N.L.; Turkenburg, J.P.; DSouza, S.; Gilbert, H.J.; Davies, G.J. Structural insight into the ligand specificity of a thermostable family 51 arabinofuranosidase, Araf51, from Clostridium thermocellum (2006), Biochem. J., 395, 31-37.
[Vandermarliere 2007] Vandermarliere, E.; Bourgois, T.M.; Van Campenhout, S.; Strelkov, S.V.; Volckaert, G.; Delcour, J.A.; Courtin, C.M.; Rabijns, A. Crystallization and preliminary X-ray analysis of an arabinoxylan arabinofuranohydrolase from Bacillus subtilis (2007), Acta Crystallogr. Sect. F, 63, 692-694.
[Bourgois 2007] Bourgois, T.M.; Van Craeyveld, V.; Van Campenhout, S.; Courtin, C.M.; Delcour, J.A.; Robben, J.; Volckaert, G. Recombinant expression and characterization of XynD from Bacillus subtilis subsp. subtilis ATCC 6051: a GH 43 arabinoxylan arabinofuranohydrolase (2007), Appl. Microbiol. Biotechnol., 75, 1309-1317.
[Vandermarliere 2009] Vandermarliere, E.; Bourgois, T.M.; Winn, M.D.; van Campenhout, S.; Volckaert, G.; Delcour, J.A.; Strelkov, S.V.; Rabijns, A.; Courtin, C.M. Structural analysis of a glycoside hydrolase family 43 arabinoxylan arabinofuranohydrolase in complex with xylotetraose reveals a different binding mechanism compared with other members of the same family (2009), Biochem. J., 418, 39-47.
[Inacio 2008] Inacio, J.M.; Correia, I.L.; de Sa-Nogueira, I. Two distinct arabinofuranosidases contribute to arabino-oligosaccharide degradation in Bacillus subtilis (2008), Microbiology, 154, 2719-2729.
[Chlubnova 2010] Chlubnova, I.; Filipp, D.; Spiwok, V.; Dvorakova, H.; Daniellou, R.; Nugier-Chauvin, C.; Kralova, B.; Ferrieres, V. Enzymatic synthesis of oligo-D-galactofuranosides and L-arabinofuranosides: from molecular dynamics to immunological assays (2010), Org. Biomol. Chem., 8, 2092-2102.
[Goyal 2014] Goyal, A.; Ahmed, S.; Fontes, C.; Najmudin, S. Crystallization and preliminary X-ray crystallographic analysis of a novel alpha-L-arabinofuranosidase (CtGH43) from Clostridium thermocellum ATCC 27405 (2014), Acta Crystallogr. Sect. F, 70, 616-618.
[Ahmed 2013a] Ahmed, S.; Luis, A.; Bras, J.; Fontes, C.; Goyal, A. The family 6 carbohydrate-binding module (CtCBM6B) of Clostridium thermocellum alpha-L-arabinofuranosidase binds xylans and thermally stabilized by Ca2+ ions (2013), Biocatal. Biotransform., 31, 217-225.
[Hoffmam 2013] Hoffmam, Z.B.; Oliveira, L.C.; Cota, J.; Alvarez, T.M.; Diogo, J.A.; Neto, M.; Citadini, A.P.; Leite, V.B.; Squina, F.M.; Murakami, M.T.; Ruller, R. Characterization of a hexameric exo-acting GH51 alpha-L-arabinofuranosidase from the mesophilic Bacillus subtilis (2013), Mol. Biotechnol., 55, 260-267.
[Ahmed 2013b] Ahmed, S.; Luis, A.S.; Bras, J.L.; Ghosh, A.; Gautam, S.; Gupta, M.N.; Fontes, C.M.; Goyal, A. A novel alpha-L-arabinofuranosidase of family 43 glycoside hydrolase (Ct43Araf) from Clostridium thermocellum (2013), PLoS ONE, 8, e73575.
[Jia 2016] Jia, L.; Budinova, G.; Takasugi, Y.; Noda, S.; Tanaka, T.; Ichinose, H.; Goto, M.; Kamiya, N. Synergistic degradation of arabinoxylan by free and immobilized xylanases and arabinofuranosidase (2016), Biochem. Eng. J., 114, 268-275.
[Goyal 2016] Goyal, A.; Ahmed, S.; Sharma, K.; Gupta, V.; Bule, P.; Alves, V.D.; Fontes, C.M.; Najmudin, S. Molecular determinants of substrate specificity revealed by the structure of Clostridium thermocellum arabinofuranosidase 43A from glycosyl hydrolase family 43 subfamily 16 (2016), Acta crystallogr. Sect. D, 72, 1281-1289 .